Compound: 4-Nonylphenol
KEGG compound C14550
Also called: 4-n-Nonylphenol; p-Nonylphenol

Properties:
  Formula: C15H24O
  Exact mass: 220.1827
  Mol weight: 220.35

Classification:
  Lipids > PK  Polyketides > PK15 Phenolic lipids > PK1501 Alkyl phenols and derivatives

Cross-references:
  CAS: 104-40-5
  PubChem: 17395550
  ChEBI: 34440
  LIPIDMAPS: LMPK15010001
  NIKKAJI: J45.974G
